Regulon: OBP3 regulon
Species: Arabidopsis thaliana
Database: ATRM (Arabidopsis Transcriptional Regulatory Map)
Regulator gene: AT3G55370, OBF-binding protein 3

Activated targets (3):
- ORG2 (AT3G56970), basic helix-loop-helix (bHLH) DNA-binding superfamily protein: PMID 12887587
- ORG3 (AT3G56980), basic helix-loop-helix (bHLH) DNA-binding superfamily protein: PMID 12887587
- ORG1 (AT5G53450), OBP3-responsive protein 1: PMID 12887587
